Pathway: hexose metabolism
Organism: Lactobacillus helveticus (Lactobacillus suntoryeus)

Class: Carbohydrate metabolism

Member: Aldose 1-epimerase, gene galM, UniProt Q00053, EC 5.1.3.3
  alpha-D-glucose = beta-D-glucose [RHEA:10264]
  Function: Mutarotase converts alpha-aldose to the beta-anomer. It is active on D-glucose, L-arabinose, D-xylose, D-galactose, maltose and lactose (By similarity).
